MNXR132138: peptidyl-dipeptidase A

Reaction: Leu-enkephalin (MNXM729826) + H2O (WATER) = L-tyrosylglycylglycine (MNXM730188) + L-phenylalanyl-L-leucine (MNXM730738)
Mass and charge balanced.
Compounds:
- Leu-enkephalin (MNXM729826; chebi:190689), C28H37N5O7, charge 0, SMILES CC(C)C[C@H](NC(=O)[C@H](CC1=CC=CC=C1)NC(=O)CNC(=O)CNC(=O)[C@@H]([NH3+])CC1=CC=C(O)C=C1)C(=O)[O-]
- H2O (WATER; mnx:WATER), H2O, charge 0, SMILES [H]O[H]
- L-tyrosylglycylglycine (MNXM730188; chebi:190708), C13H17N3O5, charge 0, SMILES [NH3+][C@@H](CC1=CC=C(O)C=C1)C(=O)NCC(=O)NCC(=O)[O-]
- L-phenylalanyl-L-leucine (MNXM730738; chebi:190710), C15H22N2O3, charge 0, SMILES CC(C)C[C@H](NC(=O)[C@@H]([NH3+])CC1=CC=CC=C1)C(=O)[O-]
EC numbers: 3.4.15.1 (peptidyl-dipeptidase A)

The same reaction in each source database:
- Rhea 71487: Leu-enkephalin + H2O = L-tyrosylglycylglycine + L-phenylalanyl-L-leucine
- SABIO-RK 13562: H2O + Leu-enkephalin = Phe-Leu + Tyr-Gly-Gly
